L-valine biosynthesis in Burkholderia pseudomallei (strain K96243)

Class: Amino-acid biosynthesis

Sub-pathway: L-valine from pyruvate
Step 2 of 4: Ketol-acid reductoisomerase (NADP(+)), gene ilvC (BPSL1198), UniProt Q63VP6, EC 1.1.1.86
  (2R)-2,3-dihydroxy-3-methylbutanoate + NADP(+) = (2S)-2-acetolactate + NADPH + H(+) [RHEA:22068]
  (2R,3R)-2,3-dihydroxy-3-methylpentanoate + NADP(+) = (S)-2-ethyl-2-hydroxy-3-oxobutanoate + NADPH + H(+) [RHEA:13493]
  Cofactors: Mg(2+)
  Evidence for the pathway: by sequence model
Step 3 of 4: Dihydroxy-acid dehydratase, gene ilvD (BPSL0969), UniProt Q63WB9, EC 4.2.1.9
  (2R)-2,3-dihydroxy-3-methylbutanoate => 3-methyl-2-oxobutanoate + H2O [RHEA:24809]
  (2R,3R)-2,3-dihydroxy-3-methylpentanoate => (S)-3-methyl-2-oxopentanoate + H2O [RHEA:27694]
  Cofactors: [2Fe-2S] cluster, Mg(2+)
  Function: Functions in the biosynthesis of branched-chain amino acids. Catalyzes the dehydration of (2R,3R)-2,3-dihydroxy-3-methylpentanoate (2,3-dihydroxy-3-methylvalerate) into 2-oxo-3-methylpentanoate (2-oxo-3-methylvalerate) and of (2R)-2,3-dihydroxy-3-methylbutanoate (2,3-dihydroxyisovalerate) into 2-oxo-3-methylbutanoate (2-oxoisovalerate), the penultimate precursor to L-isoleucine and L-valine, respectively.
  Evidence for the pathway: by sequence model
